iCHOv1_DG44: Alternate Carbon Metabolism
Organism: Cricetulus griseus
29 reactions and 49 genes.
The model file names no subsystems; reactions are grouped by the subsystem or pathway that their identifiers have in BiGG, VMH, KEGG or MetaCyc, so a group may be only a fragment of its pathway.

1. Hydroxypyruvate reductase (NADH) (HPYRRx), EC 1.1.1.26, 1.1.1.29, 1.1.1.81
   H+ + Hydroxypyruvate + NADH -> (R)-Glycerate + NAD+  (cytosol)
   Genes: Grhpr or Ldhb or Ldha
   Rhea 17906, 17907; KEGG R01388; MetaNetX MNXR100325

2. Aldehyde dehydrogenase (phenylacetaldehyde, NAD) (ALDD19xr), EC 1.2.1.5, 1.2.1.39
   H2O + NAD+ + Phenylacetaldehyde <-> 2 H+ + NADH + Phenylacetic acid  (cytosol)
   Genes: Aldh1a3 or LOC100755596 or LOC100761706 or LOC100768654 or LOC100757658 or LOC100757371 or LOC100768367 or Aldh7a1 or Aldh9a1 or Aldh3b2 or Aldh1a2 or LOC100756470 or Aldh8a1
   Rhea 21392, 21395; KEGG R02536; MetaNetX MNXR95743

3. Phenylacetate-CoA ligase (PACCOAL), EC 6.2.1.30
   ATP + CoA + Phenylacetic acid -> AMP + Phenylacetyl-CoA + Diphosphate  (cytosol)
   Rhea 20959, 20958; KEGG R02539; MetaNetX MNXR102315

4. Acetate-CoA ligase (ADP-forming) (ACCOAL), EC 6.2.1.13
   ATP + CoA + Propionate (n-C3:0) -> ADP + Phosphate + Propanoyl-CoA  (cytosol)
   Genes: Acss2
   MetaNetX MNXR95221

5. 2-methylcitrate synthase (MCITS), EC 2.3.3.5
   H2O + Oxaloacetate + Propanoyl-CoA -> 2-Methylcitrate + CoA + H+  (cytosol)
   Rhea 23781, 23780; KEGG R00931; MetaNetX MNXR101417

6. UDPglucose 4-epimerase (UDPG4E), EC 5.1.3.2
   UDPglucose <-> UDPgalactose  (cytosol)
   Genes: LOC100759306
   Rhea 22170, 22168; KEGG R00291; MetaNetX MNXR143428

7. UDPglucose--hexose-1-phosphate uridylyltransferase (UGLT), EC 2.7.7.12
   Alpha-D-Galactose 1-phosphate + UDPglucose <-> D-Glucose 1-phosphate + UDPgalactose  (cytosol)
   Genes: Galt
   Rhea 13989, 13991; KEGG R00955; MetaNetX MNXR143436

8. Phosphoglucomutase (PGMT), EC 5.4.2.2, 5.4.2.8, 5.4.2.5
   D-Glucose 1-phosphate <-> D-Glucose 6-phosphate  (cytosol)
   Genes: Pgm1 or Pgm2
   KEGG R08639; MetaNetX MNXR102548

9. N-Acetylneuraminate lyase (ACNML), EC 4.1.3.3
   N-Acetylneuraminate <-> N-Acetyl-D-mannosamine + Pyruvate  (cytosol)
   Genes: Npl
   Rhea 23297, 23298; KEGG R01811; MetaNetX MNXR95296

10. N-acetyl-D-mannosamine kinase (AMANK), EC 2.7.1.60
   N-Acetyl-D-mannosamine + ATP -> N-Acetyl-D-mannosamine 6-phosphate + ADP + H+  (cytosol)
   Genes: Gne or Nagk
   Rhea 25253, 25256; KEGG R02705; MetaNetX MNXR95805

11. Glycerol kinase (GLYK), EC 2.7.1.30
   ATP + Glycerol -> ADP + Glycerol 3-phosphate + H+  (cytosol)
   Genes: Gk or Gk2
   Rhea 21644, 21645; KEGG R00847; MetaNetX MNXR100348

12. Phosphomannomutase (PMANM), EC 5.4.2.8
   D-Mannose 1-phosphate <-> D-Mannose 6-phosphate  (cytosol)
   Genes: Pmm2
   Rhea 11141, 11143; KEGG R01818; MetaNetX MNXR101729

13. Mannose-6-phosphate isomerase (MAN6PI), EC 5.3.1.8
   D-Mannose 6-phosphate <-> D-Fructose 6-phosphate  (cytosol)
   Genes: Mpi
   KEGG R01819; MetaNetX MNXR101382

14. Myo-Inositol:oxygen oxidoreductase (INOSTO), EC 1.13.99.1
   Myo-Inositol + O2 -> D-Glucuronate + H2O + H+  (cytosol)
   Genes: Miox
   Rhea 23697, 23696; KEGG R01184; MetaNetX MNXR100839

15. Phosphopentomutase (PPM), EC 5.4.2.7, 5.4.2.2
   Alpha-D-Ribose 1-phosphate <-> Alpha-D-Ribose 5-phosphate  (cytosol)
   Genes: Pgm2
   MetaNetX MNXR103115

16. Ribokinase (RBK), EC 2.7.1.15
   ATP + D-Ribose -> ADP + H+ + Alpha-D-Ribose 5-phosphate  (cytosol)
   Genes: Rbks
   MetaNetX MNXR103431

17. Lacaldehyde reductase (S-propane-1,2-diol forming) (LCARS), EC 1.1.1.77
   (S)-Propane-1,2-diol + NAD+ -> H+ + L-Lactaldehyde + NADH  (cytosol)
   Genes: LOC100767633 or LOC100756617 or LOC100760081 or LOC100767061 or Adh7 or Adh5 or Adhfe1 or LOC100773005
   Rhea 15936, 15935; KEGG R02258; MetaNetX MNXR95714

18. Lactaldehyde dehydrogenase (LCADi), EC 1.2.1.22
   H2O + L-Lactaldehyde + NAD+ -> 2 H+ + L-Lactate + NADH  (cytosol)
   Genes: LOC100756470 or Aldh1a3 or LOC100755596 or LOC100757658 or LOC100757371 or Aldh7a1 or Aldh9a1 or Aldh3b2 or Aldh1a2
   Rhea 14279, 14277; KEGG R01446; MetaNetX MNXR101018

19. Deoxyribokinase (DRBK), EC 2.7.1.15
   ATP + Deoxyribose -> 2-Deoxy-D-ribose 5-phosphate + ADP + H+  (cytosol)
   Genes: Rbks
   KEGG R02750; MetaNetX MNXR97781

20. Deoxyribose-phosphate aldolase (DRPA), EC 4.1.2.4
   2-Deoxy-D-ribose 5-phosphate -> Acetaldehyde + Glyceraldehyde 3-phosphate  (cytosol)
   Genes: Dera
   Rhea 12823, 12822; KEGG R01066; MetaNetX MNXR97787

21. Aldehyde dehydrogenase (acetaldehyde, NAD) (ALDD2x), EC 1.2.1.3, 1.2.1.5
   Acetaldehyde + H2O + NAD+ -> Acetate + 2 H+ + NADH  (cytosol)
   Genes: LOC100756470 or LOC100757371 or Aldh7a1 or Aldh1a2 or LOC100757658 or Aldh3b2 or Aldh1a2 or LOC100755596 or LOC100761706 or LOC100768367 or LOC100768654 or Aldh1a2 or Aldh9a1 or Aldh1a3
   Rhea 25294, 25297; KEGG R00710; MetaNetX MNXR95749

22. Aldehyde dehydrogenase (acetaldehyde, NADP) (ALDD2y), EC 1.2.1.4, 1.2.1.-, 1.2.1.5
   Acetaldehyde + H2O + NADP+ -> Acetate + 2 H+ + NADPH  (cytosol)
   Genes: Aldh1a2 or LOC100757371 or LOC100757658 or Aldh3b2 or Aldh9a1 or LOC100755596 or LOC100756470
   Rhea 25298, 25300; KEGG R00711; MetaNetX MNXR95750

23. Phosphopentomutase 2 (deoxyribose) (PPM2), EC 5.4.2.7
   2-Deoxy-D-ribose 1-phosphate <-> 2-Deoxy-D-ribose 5-phosphate  (cytosol)
   Rhea 25208, 27660; KEGG R02749; MetaNetX MNXR103116

24. Galactokinase (GALKr), EC 2.7.1.6
   ATP + D-Galactose -> ADP + Alpha-D-Galactose 1-phosphate + H+  (cytosol)
   Genes: Galk1 or Galk2
   Rhea 13556, 13554; KEGG R01092; MetaNetX MNXR99985

25. Hexokinase (D-mannose:ATP) (HEX4), EC 2.7.1.1, 2.7.1.7
   ATP + D-Mannose -> ADP + H+ + D-Mannose 6-phosphate  (cytosol)
   Genes: Gck or Hk1 or Hkdc1 or Hk2 or Hk3
   Rhea 11028, 11030; KEGG R01326; MetaNetX MNXR95795

26. Hexokinase (D-fructose:ATP) (HEX7), EC 2.7.1.1, 2.7.1.4
   ATP + D-Fructose -> ADP + D-Fructose 6-phosphate + H+  (cytosol)
   Genes: Gck or Hk1 or Hk2 or Hk3 or Hkdc1
   KEGG R00867; MetaNetX MNXR100614

27. Hydroxypyruvate reductase (NADPH) (HPYRRy), EC 1.1.1.79, 1.1.1.81
   H+ + Hydroxypyruvate + NADPH -> (R)-Glycerate + NADP+  (cytosol)
   Genes: Grhpr
   Rhea 18660, 18659; KEGG R01392; MetaNetX MNXR100336

28. Glucosamine-6-phosphate deaminase (G6PDA), EC 3.5.99.6
   D-Glucosamine 6-phosphate + H2O -> D-Fructose 6-phosphate + Ammonium  (cytosol)
   Genes: Gnpda2 or Gnpda1
   KEGG R00765; MetaNetX MNXR99905

29. Xylulokinase (XYLK), EC 2.7.1.17
   ATP + D-Xylulose -> ADP + H+ + D-Xylulose 5-phosphate  (cytosol)
   Genes: Xylb
   Rhea 10966, 10965; KEGG R01639; MetaNetX MNXR105255

Genes: Grhpr, Ldhb, Ldha, Aldh1a3, LOC100755596, LOC100761706, LOC100768654, LOC100757658, LOC100757371, LOC100768367, Aldh7a1, Aldh9a1, Aldh3b2, Aldh1a2, LOC100756470, Aldh8a1, Acss2, LOC100759306, Npl, Gk, Gk2, Pmm2, Miox, Dera, Pgm2, Rbks, LOC100767633, LOC100756617, LOC100760081, LOC100767061, Adh7, Adh5, Adhfe1, LOC100773005, Gne, Nagk, Galk1, Galk2, Mpi, Gck, Hk1, Hkdc1, Hk2, Hk3, Gnpda2, Gnpda1, Pgm1, Galt, Xylb